MNXR96128: ATP diphosphohydrolase

Reaction: 2 H(+) + AMP + 2 phosphate = ATP + 2 H2O
Mass and charge balanced.
Compounds:
- H(+) (MNXM1; mnx:PROTON), H, charge 1, SMILES [H+]
- AMP (MNXM728294; chebi:456215), C10H12N5O7P, charge -2, SMILES NC1=NC=NC2=C1N=CN2[C@@H]1O[C@H](COP(=O)([O-])[O-])[C@@H](O)[C@H]1O
- phosphate (MNXM9; chebi:43474), HO4P, charge -2, SMILES [H]OP(=O)([O-])[O-]
- ATP (MNXM3; chebi:30616), C10H12N5O13P3, charge -4, SMILES NC1=NC=NC2=C1N=CN2[C@@H]1O[C@H](COP(=O)([O-])OP(=O)([O-])OP(=O)([O-])[O-])[C@@H](O)[C@H]1O
- H2O (WATER; mnx:WATER), H2O, charge 0, SMILES [H]O[H]
EC numbers: 3.6.1.5 (apyrase)

The same reaction in each source database:
- BiGG ATPH1 (ATP diphosphohydrolase): AMP C10H12N5O7P + 2 H+ + 2 Phosphate = ATP C10H12N5O13P3 + 2 H2O H2O
- BiGG ATPH1e (ATP diphosphohydrolase): AMP C10H12N5O7P + 2 H+ + 2 Phosphate = 2 H2O H2O + ATP C10H12N5O13P3
- KEGG R00085 (ATP diphosphohydrolase (phosphate-forming)): ATP + 2 H2O <=> AMP + 2 Orthophosphate
- MetaCyc APYRASE-RXN: ATP + 2 H2O => AMP + 2 phosphate + 2 H+
- Rhea 20988: ATP + 2 H2O = AMP + 2 phosphate + 2 H(+)
- SABIO-RK 670: ATP + 2 H2O = 2 Phosphate + AMP
- ModelSEED rxn00061 (ATP diphosphohydrolase (phosphate-forming); ADPase; ATP diphosphohydrolase; ATP diphosphohydrolase [ambiguous]; ATP-diphosphatase; ATP-diphosphohydrolase; Adenosine diphosphatase; Apyrase; R00085; adenosine diphosphatase): 2 H2O + ATP = 2 Phosphate + AMP + 3 H+
- ModelSEED rxn27710 (Apyrase; ADPase; APYRASE-RXN.d; ATP diphosphohydrolase; ATP diphosphohydrolase (phosphate-forming); ATP diphosphohydrolase [ambiguous]; ATP-diphosphatase; ATP-diphosphohydrolase; Adenosine diphosphatase; adenosine diphosphatase): 2 H2O + ATP = 2 Phosphate + AMP + 3 H+
- VMH ATPH1e: 2 Water + ATP => 2 h + 2 hydrogenphosphate + AMP
